Pathway figure: Therapeutic potential of NAD-boosting molecules: the in vivo evidence
Paper: Therapeutic potential of NAD-boosting molecules: the in vivo evidence. Luis Rajman, et al. Cell Metab. 2018 Mar 6;27(3):529-547. PMC6342515, F1
Possible Homo sapiens genes, matched automatically to the figure's text: CD38, SLC22A13, SLC5A8, SLC36A4, SLC7A5, NAMPT, NAPRT, SARM1, NMNAT2, QPRT, NADK, NOX4, NMNAT3, MAL, NMNAT1

Caption: There are two major pathways contributing to NAD synthesis: de novo synthesis and salvage from precursors. The de novo pathway of NAD synthesis converts tryptophan to quinolinic acid (QA) via the kynurenine pathway. The salvage pathways recycle nicotinamide mononuclotide (NMN), nicotinamide riboside (NR), nicotinamide (NAM) and nicotinic acid (NA) in various cellular compartments including the nucleus and mitochondria. These precursors are present in the extracellular milieu and may be transported across the plasma membrane where they are utilized. Extracellular NAD is cleaved by nucleotide phosphatases (CD73) or glycohydrolases (CD38 and CD157). Cleavage by CD73 yields NMN which CD73 can then re-cleave to yield NR. Cleavage by CD38 or CD157 yields NAM. NAM is also produced within cells by NAD+-consuming enzymes such as sirtuins, PARPS and SARM1. NAM and NR are converted to NMN by NAMPT and NRKs respectively. NMN and NAMN then are converted to NAD and NAAD respectively and NAAD is amidated by NADS to yield NAD. Cellular NAD levels may be boosted by activators of the salvage pathway (green) or by inhibitors of enzymes that consume NAD+ such as CD38, PARPs, and SARM1 (red).
